A KEGG ortholog group

## Functional classification
- KEGG Orthology (KO) > Not Included in Pathway or Brite > Unclassified: signaling and cellular processes > Signaling proteins

This ortholog is tumor necrosis factor alpha-induced protein 8.
KEGG ortholog K26390
Symbol: TNFAIP8

## Genes in model organisms
- Homo sapiens (human): TIPE1, TNFAIP8, TIPE3, TIPE2
- Mus musculus (house mouse): Tnfaip8, Tnfaip8l3, Tnfaip8l1, Tnfaip8l2
- Drosophila melanogaster (fruit fly): sigmar
- Rattus norvegicus (rat): Tnfaip8l1, Tnfaip8, Tnfaip8l2, Tnfaip8l3
- Danio rerio (zebrafish): tnfaip8l1, tnfaip8l3, tnfaip8l2b, tnfaip8l2a

## References
- Kumar D et al. Identification of a novel tumor necrosis factor-alpha-inducible gene, SCC-S2, containing the consensus sequence of a death effector domain of fas-associated  death domain-like interleukin- 1beta-converting enzyme-inhibitory protein. J Biol Chem 275:2973-8 (2000) doi:10.1074/jbc.275.4.2973
- Sun H et al. TIPE2, a negative regulator of innate and adaptive immunity that maintains immune homeostasis. Cell 133:415-26 (2008) doi:10.1016/j.cell.2008.03.026
- Cui J et al. Identical expression profiling of human and murine TIPE3 protein reveals links to its functions. J Histochem Cytochem 63:206-16 (2015) doi:10.1369/0022155414564871
